A drug

[Properties]
Formula: C21H28O3
Exact mass: 328.2038
Mol weight: 328.44

[Efficacy]
Ovulation inducing agent, Progesterone receptor agonist

[Targets]
NR3C3 (PGR)

[Pathways of the targets]
Oocyte meiosis (hsa04114)
Progesterone-mediated oocyte maturation (hsa04914)
Estrogen signaling pathway (hsa04915)

[Interactions]
Drug interaction

[Class]
Hormonal agent
DG02004  Progesterone
DG01666  Progesterone receptor agonist

The drug described above: Nomegestrol (USAN/INN)
KEGG drug D07222

[Classification]
Anatomical Therapeutic Chemical (ATC) classification > G GENITO URINARY SYSTEM AND SEX HORMONES > G03 SEX HORMONES AND MODULATORS OF THE GENITAL SYSTEM > G03D PROGESTOGENS > G03DB Pregnadien derivatives > G03DB04 Nomegestrol
Drug groups > Hormonal agent > DG02004  Progesterone > DG00468  Nomegestrol
Drug groups > Hormonal agent > DG01666  Progesterone receptor agonist > DG00468  Nomegestrol
Target-based classification of drugs > Nuclear receptors > Estrogen like receptors > 3-Ketosteroid receptor > NR3C3 (PGR)

[Comment]
Progestin, Pregnadiene derivative
ATC code: G03DB04
Chemical structure group: DG00468

[Cross-references]
CAS: 58691-88-6
PubChem: 51091560
LigandBox: D07222
NIKKAJI: J126.259I
